Relations of Homo sapiens INMT in HumanCyc, through Pathway Commons
The pairs below are inferred automatically from reactions and complexes. Any citations are for those, not for the pair itself.

INMT catalyses a step that follows the step catalysed by MAT1A [PMID 2897456, 3350800, 9175157, 10514445, 10552930, 10644686 and 1 more]; MAT2A [PMID 2897456, 3350800, 9175157, 10514445, 10552930, 10644686 and 1 more]; MAT2B [PMID 2897456, 3350800, 9175157, 10514445, 10552930, 10644686 and 1 more].
INMT catalyses a step that precedes the step catalysed by AHCY [PMID 2596825, 2897456, 3350800, 9586999, 10552930, 12590576 and 2 more]; AHCYL1 [PMID 2897456, 10552930]; AHCYL2 [PMID 2897456, 10552930].
INMT controls consumption of (R)-nicotinium(1+) [PMID 2897456, 10552930]; S-adenosyl-L-methionine zwitterion [PMID 2897456, 3350800, 10552930]; amine [PMID 10552930].
INMT controls production of N-Methylnicotinium [PMID 2897456, 10552930]; S-adenosyl-L-homocysteine zwitterion [PMID 2897456, 3350800, 10552930].